Caption: Schematic model describing the proposed mechanism of TSPCs aging. In aged TSPCs, increased noncanonical Wnt5a causes the activation of JAK–STAT signaling pathway, leading to cell senescence and impaired cell function, thereby promoting tendon aging
Paper: Noncanonical Wnt5a signaling regulates tendon stem/progenitor cells senescence. Minhao Chen, et al. Stem Cell Res Ther. 2021;12:544. PMC8521898, F6
Pathway figure: Noncanonical Wnt5a signaling regulates tendon stem/progenitor cells senescence
